S-adenosylmethioninamine biosynthesis in Sodalis glossinidius (strain morsitans)

Class: Amine and polyamine biosynthesis

Sub-pathway: S-adenosylmethioninamine from S-adenosyl-L-methionine
Step 1 of 1: S-adenosylmethionine decarboxylase proenzyme, gene speD (SG0478), UniProt Q2NVS2, EC 4.1.1.50
  S-adenosyl-L-methionine + H(+) = S-adenosyl 3-(methylsulfanyl)propylamine + CO2 [RHEA:15981]
  Cofactors: pyruvate
  Evidence for the pathway: by sequence model
